RBP5: innate immunity interactions
Curated in InnateDB. Organism: Homo sapiens.

- RBP5 interacts with HNF4A (physical association; RBP5 dna). chromatin immunoprecipitation assays, hepatocyte, liver, PMID 14988562